# N-(4-Aminobutylpyrrolinium) ion
KEGG compound C22646

Reactions:
sym-Homospermidine + Oxygen + H+ <=> N-(4-Aminobutylpyrrolinium) ion + Hydrogen peroxide + Ammonia (R13138, EC 1.4.3.27)
N-(4-Aminobutylpyrrolinium) ion + Oxygen + H2O <=> N-(4-Oxobutylpyrrolinium) ion + Ammonia + Hydrogen peroxide (R13139, EC 1.4.3.27)
